MNXR165596: N-acylneuraminate-9-phosphate synthase

Reaction: an N-acylneuraminate 9-phosphate + phosphate = an N-acyl-D-mannosamine 6-phosphate + phosphoenolpyruvate + H2O
Not balanced or not checked.
Compounds:
- an N-acylneuraminate 9-phosphate (MNXM733301; chebi:57537), C10H14NO12P*, charge -3, SMILES [*]C(=O)N[C@H]1[C@H]([C@H](O)[C@H](O)COP(=O)([O-])[O-])OC(O)(C(=O)[O-])C[C@@H]1O
- phosphate (MNXM9; chebi:43474), HO4P, charge -2, SMILES [H]OP(=O)([O-])[O-]
- an N-acyl-D-mannosamine 6-phosphate (MNXM733790; chebi:57666), C7H11NO9P*, charge -2, SMILES [*]C(=O)N[C@H](C=O)[C@@H](O)[C@H](O)[C@H](O)COP(=O)([O-])[O-]
- phosphoenolpyruvate (MNXM73; chebi:58702), C3H2O6P, charge -3, SMILES C=C(OP(=O)([O-])[O-])C(=O)[O-]
- H2O (WATER; mnx:WATER), H2O, charge 0, SMILES [H]O[H]
EC numbers: 2.5.1.57 (N-acylneuraminate-9-phosphate synthase)

The same reaction in each source database:
- Rhea 13421: an N-acyl-D-mannosamine 6-phosphate + phosphoenolpyruvate + H2O = an N-acylneuraminate 9-phosphate + phosphate
